Homeostasis

Organism: Bacillus subtilis 168
Source: SubtiWiki functional category

Genes and their functions:
- citM (BSU_07610): uptake of citrate and magnesium
   product: Mg2+-citrate transporter
   localization: cell membrane (according to Swiss-Prot)
- mgtE (BSU_13300): magnesium uptake
   product: primary magnesium transporter
   effectors: activity is inhibited by high intracellular Mg2+ concentration [PMID 19798051]; binds c-di-AMP [PMID 31061098]
   localization: cell membrane (according to UniProt)
   essential: yes
- mpfA (BSU_09550): export of magnesium
   product: magnesium efflux pump
   localization: cell membrane (according to UniProt)
- yfjQ (BSU_08000): magnesium uptake
   product: minor magnesium transporter
- yhdT (BSU_09590): unknown
   localization: cell membrane (according to UniProt)
- yqhB (BSU_24750): protection against stress conditions
   localization: cell membrane (according to UniProt)
- yrkA (BSU_26610): unknown
   localization: cell membrane (according to UniProt)
- yugS (BSU_31300): unknown
   localization: cell membrane [PMID 30602489]
- mrpA (BSU_31600): sodium export
   product: Na+/H+ antiporter subunit
   reaction: Na transporter subunit of the Na /H antiporter [PMID 21236240]
   localization: inner spore membrane [PMID 26731423]
   essential: yes
- mrpB (BSU_31610): sodium export
   product: Na+/H+ antiporter subunit
   localization: cell membrane (according to UniProt)
   essential: yes
- mrpC (BSU_31620): sodium export
   product: Na+/H+ antiporter subunit
   localization: cell membrane (according to UniProt)
   essential: yes
- mrpD (BSU_31630): sodium export
   product: Na+/H+ antiporter subunit
   reaction: H+ transporter subunit of the Na+/H+ antiporter [PMID 21236240]
   localization: cell membrane (according to UniProt)
   essential: yes
- mrpE (BSU_31640): sodium export
   product: Na+/H+ antiporter subunit
   localization: cell membrane (according to UniProt)
   essential: yes
- mrpF (BSU_31650): sodium export
   product: Na+/H+ antiporter subunit
   localization: cell membrane (according to UniProt)
   essential: yes
- mrpG (BSU_31660): sodium export
   product: Na+/H+ antiporter subunit
   localization: cell membrane (according to UniProt)
   essential: yes
- natA (BSU_02750): sodium export
   product: Na+ ABC transporter (export) (ATP-binding protein)
   reaction: ATP + H2O + Na+ => ADP + H+ + Na+ + phosphate (according to UniProt)
   localization: membrane associated (via natB) [PMID 10092453]
- natB (BSU_02760): sodium export
   product: Na+ ABC transporter (export) (membrane protein)
   reaction: ATP + H2O + Na+ => ADP + H+ + Na+ + phosphate (according to UniProt)
   localization: cell membrane (according to UniProt)
- natR (BSU_02740): regulation of the natA-natB operon
   product: two-component response regulator
   effectors: phosphorylation likely affects DNA-binding activity
   modification: phosphorylated by natK on an Asp residue
   localization: cytoplasm (according to UniProt)
- nhaC (BSU_09680): pH homeostasis
   product: Na /H  antiporter
   localization: cell membrane (according to UniProt)
- nhaK (BSU_33420): monovalent cation export
   product: cation/H+ antiporter
   reaction: export of Na+, K+, Li+, Rb+
   localization: cell membrane (according to UniProt)
- cpaA (BSU_11640): export of potassium ions
   product: K+/H+ antiporter
   effectors: binds c-di-AMP, which likely activates export activity [PMID 31061098]
   localization: cell membrane (according to UniProt)
- khtS (BSU_09870): control of potassium ion efflux
   product: modulator of khtU activity
   localization: cell membrane (peripheral, cytoplasmic side) [PMID 14987767]
- khtT (BSU_09860): potassium ion efflux
   product: K+/H+ antiporter for K+ efflux
   effectors: binds c-di-AMP, which activates export activity [PMID 33790011, 31061098]
   localization: cell membrane (peripheral) (according to UniProt)
- khtU (BSU_09850): potassium ion efflux
   product: K+/H+ antiporter for K+ efflux
   effectors: potassium export is stimulated by binding of c-di-AMP to khtT [PMID 33790011]
   localization: cell membrane, integral membrane protein (according to UniProt)
- kimA (BSU_04320): potassium uptake
   product: high-affinity K+/H+ symporter
   reaction: K+/H+ symport [PMID 32005818, 28420751]
   effectors: activity is inhibited upon binding of c-di-AMP [PMID 37344476, 31061098]; c-di-AMP binds to the C-terminal cytoplasmic domain of KimA [PMID 37344476]
   kinetics: KM: 215 µM [PMID 32005818]; Vmax 245 nmol min−1 mg−1 [PMID 32005818]
   localization: cell membrane [PMID 30452022]
- ktrA (BSU_31090): potassium uptake
   product: high affinity potassium channel ktrA-ktrB, peripheric membrane component
   reaction: high-affinity uptake of K+ (in complex with ktrB)
   cofactors: Mg2+ (cofactor in the nucleotide-dependent activation of ktrA-ktrB by binding at the intra-dimer ktrA interface site) [PMID 31868587]; Na+, binds at the ATP-ktrA intra-dimer interface, stabilizes the ATP-bound ktrA-ktrB complex and enhances K+ flux activity [PMID 38719864]
   effectors: binds ADP and ATP [PMID 26771197]; activity is inhibited upon binding of c-di-AMP [PMID 30753894, 31061098]; Na+ binding at the ATP-ktrA intra-dimer interface stabilizes the ATP-bound ktrA-ktrB complex and enhances K+ flux activity [PMID 38719864]
   kinetics: the ktrA-ktrB channel has a high affinity for potassium, this is determined by ktrB [PMID 30753894]
   localization: peripheral membrane protein [PMID 12562800]
- ktrB (BSU_31100): potassium uptake
   product: high affinity potassium channel ktrA-ktrB, integral membrane subunit
   reaction: uptake of potassium
   kinetics: the ktrA-ktrB channel has a high affinity for potassium,this is determined by ktrB [PMID 30753894]
- ktrC (BSU_14510): potassium uptake
   product: glutamate-controlled potassium channel ktrC-ktrD, peripheric membrane component
   effectors: binds ADP and ATP [PMID 30753894]; the protein binds c-di-AMP, KD = 30 nM, this results in inhibition of potassium uptake [PMID 30753894]; the affinity of ktrC-ktrD for potassium is strongly increased in the presence of glutamate [PMID 32253343]
   kinetics: the ktrC-KtrD channel has a low affinity for potassium, this is determined by ktrD [PMID 30753894]; the affinity of ktrC-ktrD for potassium is strongly increased in the presence of glutamate (from 0.278 mM to 0.17 mM) [PMID 32253343]
   localization: peripheral membrane protein [PMID 12562800]
- ktrD (BSU_13500): potassium uptake
   product: glutamate-controlled potassium channel ktrC-ktrD, integral membrane subunit
   reaction: uptake of potassium
   effectors: the affinity of ktrC-ktrD for potassium is strongly increased in the presence of glutamate [PMID 32253343]
   kinetics: the ktrC-KtrD channel has a low affinity for potassium,this is determined by KtrD [PMID 30753894]; the affinity of ktrC-ktrD for potassium is strongly increased in the presence of glutamate (the KD for potassium is decreased from 0.278 mM to 0.017 mM) [PMID 32253343]
   localization: integral membrane protein [PMID 12562800]
- yugO (BSU_31322): potassium exporter
   product: potassium channel protein
   localization: inner spore membrane [PMID 26731423]
- chaA (BSU_07920): calcium export
   product: calcium export via proton antiporter
   localization: cell membrane [PMID 30602489, 23798403]
- corA (BSU_24740): unknown
   reaction: there is no indication for an implication of corA in Mg2 uptake (based on mutant phenotypes, failure to complement mutants defective in Mg2 uptake) [PMID 24415722]
   localization: inner spore membrane [PMID 26731423]
- yetJ (BSU_07200): export of calcium, homeostasis
   product: pH-dependent calcium leak
   localization: cell membrane (according to UniProt)
- yloB (BSU_15650): accumulation of calcium in the spore
   product: ATP-driven Ca2+ pump
   EC: 3.6.3.8
   reaction: transport of calcium ions from the mother cell to the forespore [PMID 30602489]; there is no indication for an implication of yloB in Mg2+ uptake (based on mutant phenotypes, failure to complement mutants defective in Mg2+ uptake) [PMID 24415722]; ATP + Ca2+ + H2O => ADP + Ca2+ + H+ + phosphate (according to UniProt)
   localization: cell membrane [PMID 30602489]
- copA (BSU_33500): copper export, detoxification
   product: copper transporting ATPase
   reaction: ATP + Cu+ + H2O => ADP + Cu+ + H+ + phosphate (according to UniProt)
   localization: cell membrane (according to Swiss-Prot)
- copZ (BSU_33510): resistance to copper
   product: copper transport protein, metallochaperone
   reaction: transfers Cu(I) to copA [PMID 28078344]
   cofactors: carries a tetranuclear Cu(I) cluster (as [Cu4(S-Cys)4(N-His)2] cluster) [PMID 19746989]
   localization: cytoplasm (according to Swiss-Prot)
- csoR (BSU_33520): control of copper homeostasis
   product: transcription repressor
   effectors: Cu(I) ions cause release of CsoR from its operator sites
- ycnI (BSU_03940): copper homeostasis
   product: copper-binding protein
   reaction: binds a Cu2+ ion [PMID 40669668, 34400169]
   localization: cell membrane [PMID 30602489]
- ycnJ (BSU_03950): uptake of copper
   product: copper transporter
   reaction: uptake of copper [PMID 40669668, 19168619]
   localization: cell membrane [PMID 19168619]
- ycnK (BSU_03960): regulation of copper uptake
   product: transcription repressor, DeoR family
   reaction: repression of ycnK-ycnJ-ycnI expression in the presence of excess copper [PMID 22904286, 19168619]
   cofactors: copper acts as corepressor [PMID 19168619]
- yhjQ (BSU_10600): delivery of copper to laccase
   product: copper storage protein
   reaction: binding of Cu(I) ions (up to 80 ions per tetramer) to prevent copper toxicity [PMID 27991525]
- meeF (BSU_02920): resistance to Mn2+ intoxication, co-translocational metalation of Mn2+-dependent membrane and extracellular enzymes
   product: manganese resistance protein
   reaction: co-translocational metalation of Mn2+-dependent membrane and extracellular enzymes [PMID 37794032]
   localization: cell membrane [PMID 18763711]
- meeY (BSU_13440): resistance to Mn2+ intoxication, co-translocational metalation of Mn2+-dependent membrane and extracellular enzymes
   product: manganese resistance protein
   reaction: co-translocational metalation of Mn2+-dependent membrane and extracellular enzymes [PMID 37794032]
   localization: cell membrane [PMID 37794032]
- mneP (BSU_05470): Mn(II) export
   product: manganese (II) efflux pump
   reaction: efflux of Mn(II) [PMID 27748968]; efflux of iron [PMID 36748638]
   localization: cell membrane (according to UniProt)
- mneS (BSU_06320): Mn(II) export
   product: manganese (II) efflux pump
   reaction: efflux of Mn(II) [PMID 27748968]; efflux of iron [PMID 36748638]
   localization: cell membrane (according to UniProt)
- mntA (BSU_30770): manganese uptake
   product: manganese ABC transporter (binding protein)
   localization: cell membrane (according to Swiss-Prot),  extracellular lipoprotein (signal peptide) [PMID 18957862]
- mntB (BSU_30760): manganese uptake
   product: manganese ABC transporter (ATP-binding protein)
   localization: cell membrane (according to UniProt)
- mntC (BSU_30750): manganese uptake
   product: manganese ABC transporter (membrane protein)
   localization: cell membrane (according to UniProt)
- mntD (BSU_30740): manganese uptake
   product: manganese ABC transporter (permease)
   localization: cell membrane (according to UniProt)
- mntH (BSU_04360): manganese uptake
   product: manganese transporter (proton symport))
   reaction: uptake of Mn2+
   localization: cell membrane (according to UniProt)
- mntR (BSU_24520): regulation of manganese transport
   product: transcriptional regulator (DtxR family)
   reaction: dual regulatory protein, responds to heightened Mn(2+) availability by repressing the expression of uptake transporters and activating the expression of efflux proteins [PMID 40044701]
   cofactors: Mn2+ acts as co-repressor/ co-activator (according to [PMID 20408793])
   effectors: Mn2+ ions facilitate DNA binding and thus repression or activation of the genes of the MntR regulon [PMID 36674477]
- ywlD (BSU_36940): unknown
   product: putative Mn2+ efflux pump
   localization: cell membrane (according to UniProt)
- czcD (BSU_26650): cation efflux, resistence against Zn, Cu, Co, Ni
   product: cation exporter (antiporter)
   reaction: antiport of cytoplasmic Zn2+ in exchange for extracellular K+ and H+ [PMID 12100555]
   localization: cell membrane (according to Swiss-Prot)
- czrA (BSU_19120): regulation of resistance against toxic metal cations
   product: transcriptional repressor (ArsR family)
   effectors: DNA-binding activity of CzrA is inactivated by high concentrations of toxic metal ions (induction)
- zagA (BSU_03360): supply of zinc from rpmE to folE
   product: ZTP activated GTPase A
   reaction: has GTPase and ZTPase activity [PMID 31132310]; mobilization of zinc from rpmE (after insertion of rpmEB into the ribosome), to provide it to folE [PMID 31132310]; the interaction with FolE facilitates the supply of zinc to folE under conditions of zinc limitation [PMID 31132310]
   effectors: ZTP (stimulates interaction with folE) reference
   kinetics: KM for GTP: 40 µM [PMID 31132310]; KM for ZTP: 36 µM [PMID 31132310]
   modification: phosphorylated on Arg-58 [PMID 22517742]
   localization: membrane associated [PMID 18763711]
- zinT (BSU_26830): zinc-binding protein
   product: zinc uptake
   localization: extracellular (signal peptide) [PMID 18957862]
- znuA (BSU_02850): zinc uptake
   product: ABC transporter for zinc (binding protein)
   localization: inner spore membrane [PMID 30602489, 26731423]
- znuB (BSU_02870): zinc uptake
   product: ABC transporter for zinc (permease)
   localization: cell membrane (according to UniProt)
- znuC (BSU_02860): zinc uptake
   product: ABC transporter for zinc (ATP-binding protein)
   EC: 3.6.3.-
   localization: cell membrane (according to UniProt)
- zur (BSU_25100): regulation of zinc homeostasis(zagA, znuA-znuC-znuB)
   product: transcriptional repressor (Fur family)
   effectors: sequential binding of zinc (two atoms per monomer) results in the activation of Zur dimer and thus in repression of the genes of the Zur regulon [PMID 21821657]; zinc binding is negatively co-operative resulting in step-wise induction of the genes of the Zur regulon upon zinc depletion [PMID 27561249]
   modification: phosphorylated on ser/ thr/ tyr [PMID 16493705]
   localization: information on binding sites can be found in the PRODORIC2 database
- czcO (BSU_26640): resistance to toxic metal ions
- yvgL (BSU_33380): unknown
   product: ABC transporter (binding protein)
   localization: cell membrane (according to UniProt)
- yvgM (BSU_33390): unknown
   product: ABC transporter (permease)
   localization: cell membrane (according to UniProt)
- fecC (BSU_07520): iron uptake
   product: iron/ citrate ABC transporter (binding protein)
   localization: associated to the membrane (via fecD-fecE) [PMID 10092453, 18763711]; extracellular (signal peptide) [PMID 18957862], lipid modification as retention signal
- fecD (BSU_07510): acquisition of iron
   product: iron/citrate ABC transporter (permease)
   localization: cell membrane [PMID 10092453]
- fecE (BSU_07500): iron uptake
   product: iron/citrate ABC transporter (permease)
   localization: cell membrane [PMID 10092453]
- fecF (BSU_07490): iron uptake
   product: iron/citrate ABC transporter (ATP-binding protein)
   EC: 3.6.3.-
   localization: associated to the membrane (via fecD-fecE) [PMID 10092453]
- feuA (BSU_01630): acquisition of iron
   product: ABC transporter for the siderophores Fe-enterobactin and Fe-bacillibactin (binding protein) [PMID 28283524]
   modification: FeuA is a lipoprotein with a N-acetyl-S-diacyl-glyceryl-cysteine structure  [PMID 22303020]
   localization: associated to the membrane (lipoprotein) [PMID 22303020]; extracellular (signal peptide) [PMID 18957862]
- feuB (BSU_01620): acquisition of iron
   product: ABC transporter for the siderophores Fe-enterobactin and Fe-bacillibactin (integral membrane protein)
   localization: cell membrane [PMID 10092453]
- feuC (BSU_01610): acquisition of iron
   product: ABC transporter for the siderophores Fe-enterobactin and Fe-bacillibactin (integral membrane protein)
   localization: cell membrane [PMID 10092453]
- fhuB (BSU_33310): siderophore uptake
   product: hydroxamate siderophore ABC transporter  (ferrichrome und ferrioxamine) (permease)
   localization: cell membrane (according to UniProt)
- fhuC (BSU_33290): siderophore uptake
   product: hydroxamate siderophore ABC transporter (ATP-binding protein) (ferrichrome und ferrioxamine)
   EC: 3.6.3.34
   reaction: ATP + H2O + Fe3+-hydroxamate complex-[hydroxamate-binding protein](Side 1) => ADP + phosphate + Fe3+-hydroxamate complex(Side 2) + [hydroxamate-binding protein] (according to UniProt)
   localization: cell membrane (according to UniProt)
- fhuD (BSU_33320): siderophore uptake
   product: hydroxamate siderophore ABC transporter (only ferrichrome) (binding protein)
   localization: cell membrane (according to Swiss-Prot),  extracellular (signal peptide) [PMID 18957862]
- fhuG (BSU_33300): siderophore uptake
   product: hydroxamate siderophore ABC transporter (ferrichrome und ferrioxamine) (permease)
   localization: cell membrane (according to UniProt)
- fpbN (BSU_03800): acquisition of iron
   product: petrobactin ABC transporter (permease)
   reaction: uptake of the siderophore petrobactin [PMID 19955416]
   localization: cell membrane [PMID 10092453]
- fpbO (BSU_03810): acquisition of iron
   product: petrobactin ABC transporter (permease)
   reaction: uptake of the siderophore petrobactin [PMID 19955416]
   localization: cell  membrane [PMID 10092453]
- fpbP (BSU_03820): acquisition of iron
   product: petrobactin ABC transporter (ATP-binding protein)
   reaction: uptake of the siderophore petrobactin [PMID 19955416]; Fe(III)-siderophore + ATP + H2O => Fe(III)-siderophore + ADP + H+ + phosphate (according to UniProt)
   localization: associated to the membrane (via fpbN-fpbO) [PMID 10092453]
- fpbQ (BSU_03830): acquisition of iron
   product: petrobactin ABC transporter (binding protein)
   reaction: uptake of the siderophore petrobactin [PMID 19955416]
   localization: associated to the membrane (via fpbN-fpbO) [PMID 10092453, 18763711]; extracellular (signal peptide) [PMID 18957862]
- yfhA (BSU_08460): acquisition of iron
   product: ABC transporter for the siderophore schizokinen and arthrobactin (permease)
   localization: cell membrane [PMID 10092453]
- yfiY (BSU_08440): acquisition of iron
   product: ABC transporter for the siderophore schizokinen and arthrobactin (binding protein)
   modification: phosphorylation on (Ser-290 OR Thr-302) [PMID 17218307]
   localization: associated to the membrane (via yfhA-yfiZ) [PMID 10092453, 18763711]; extracellular (signal peptide) [PMID 18957862]
- yfiZ (BSU_08450): acquisition of iron
   product: ABC transporter for the siderophore schizokinen and arthrobactin (permease)
   localization: cell membrane [PMID 10092453]
- yhfQ (BSU_10330): iron uptake
   product: iron/ citrate ABC transporter (solute-binding protein)
   localization: associated to the membrane (via fecD-fecE) [PMID 10092453, 18763711]
- yusV (BSU_32940): acquisition of iron
   product: ABC transporter for the siderophores Fe-enterobactin, Fe-bacillibactin, schizokinen and arthrobactin  (ATP-binding protein)
   reaction: ATPase for the feuA-feuB-feuC siderophore ABC transporter and for the yfhA-yfiY-yfiZ siderophore ABC transporter
   localization: associated to the membrane (via feuB-feuC and yfhA-yfiZ) [PMID 10092453]
- yxeB (BSU_39610): siderophore uptake
   product: hydroxamate siderophore ABC transporter
   localization: extracellular (signal peptide) [PMID 18957862]; membrane, lipid modification as retention signal [PMID 18763711]
- efeB (BSU_38260): ferrous iron conversion
   product: heme peroxidase in elemental iron uptake
   EC: 1.11.1.-
   reaction: oxidizes ferrous iron to ferric iron for uptake by efeO-efeU [PMID 23764491]; eliminates reactive oxygen species that accumulate in the presence of ferrous iron [PMID 23764491]; peroxide detoxification under microaerobic conditions [PMID 23764491]
   cofactors: protoheme IX [PMID 23764491]
   effectors: activity is increased in the presence of efeO due to the displacement of ferric iron [PMID 23764491]
   localization: extracellular, secreted by the tatAY-tatCY complex [PMID 15554971]; tatAY-tatCY-dependent export of efeB requires a functional wprA [PMID 23180473]; forms a membrane-bound complex with efeU and efeO for iron uptake [PMID 23180473, 23764491]; attached to the membrane via efeU [PMID 23764491]
- efeO (BSU_38270): elemental iron uptake
   product: elemental iron uptake system (binding protein)
   reaction: binds ferric iron (Fe(III)) with strong selectivity [PMID 23764491]
   localization: membrane [PMID 18763711]; extracytosolic lipoprotein [PMID 23764491]
- efeU (BSU_38280): elemental iron uptake
   product: elemental iron uptake system (permease)
   localization: cell membrane (according to UniProt)
- besA (BSU_32010): iron acquisition
   product: ferri-bacillibactin esterase
   reaction: catalyses ferri-bacillibactin hydrolysis leading to cytosolic iron release [PMID 28283524]
   localization: cytoplasm (according to UniProt)
- btr (BSU_01640): regulation of iron acquisition
   product: transcription activator (AraC family)
   reaction: binding of a direct repeat in the feuA promoter region and transcription activation of the feuA-feuB-feuC-ybbA operon in the presence of bacillibactin or enterobactin [PMID 17725565, 22210890]
   cofactors: enterobactin, bacillibactin (co-activators) [PMID 17725565]
   effectors: enterobactin, bacillibactin (co-activators) [PMID 17725565]
- cypX (BSU_35060): biosynthesis of the extracellular iron chelator pulcherrimin
   product: cytochrome P450, cyclo-l-leucyl-l-leucyl dipeptide oxidase
   reaction: implicated in the three-step oxidative transformation of the diketopiperazine cyclo-l-leucyl-l-leucyl into pulcherriminic acid [PMID 20690619]; cyclo(L-leucyl-L-leucyl) + 4 H+ + 3 O2 + 6 reduced [2Fe-2S]-[ferredoxin] => 4 H2O + 6 oxidized [2Fe-2S]-[ferredoxin] + pulcherriminic acid (according to UniProt)
- dhbA (BSU_32000): biosynthesis of the siderophore bacillibactin
   product: 2,3-dihydro-2,3-dihydroxybenzoate dehydrogenase
   EC: 1.3.1.28
   reaction: (2S,3S)-2,3-dihydroxy-2,3-dihydrobenzoate + NAD+ => 2,3-dihydroxybenzoate + H+ + NADH (according to UniProt)
   localization: cytoplasm (according to Swiss-Prot)
- dhbB (BSU_31970): biosynthesis of the siderophore bacillibactin
   product: isochorismatase
   EC: 3.3.2.1
   reaction: Isochorismate + H2O => 2,3-dihydroxy-2,3-dihydrobenzoate + pyruvate (according to UniProt)
- dhbC (BSU_31990): biosynthesis of the siderophore bacillibactin
   product: isochorismate synthase
   EC: 5.4.4.2
   reaction: Chorismate => isochorismate (according to UniProt)
   modification: phosphorylation on Ser-271 [PMID 17218307]
- dhbE (BSU_31980): biosynthesis of the siderophore bacillibactin
   product: 2,3-dihydroxybenzoate-AMP ligase (enterobactin synthetase component E)
   localization: cytoplasm (according to Swiss-Prot)
- dhbF (BSU_31960): biosynthesis of the siderophore bacillibactin
   modification: phosphorylation on Ser-988 AND Ser-996 [PMID 17218307]
   localization: membrane [PMID 18763711]
- dps (BSU_30650): iron storage, survival of of stress conditions
   product: mini-ferritin
- fbpA (BSU_04536): RNA chaperone
   product: fur-regulated basic protein, acts as RNA chaperone for fsrA
- fbpB (BSU_04530): RNA chaperone
   product: fur-regulated basic protein, acts as RNA chaperone for fsrA, response to iron limitation
- fbpC
- fpa (BSU_14840): control of iron homeostasis
   product: fur protein antirepressor
   reaction: binds Fe(II) [PMID 39440976]; binds fur in the absence of iron to inhibit its DNA-binding activity and to induce genes of the Fur regulon for the Acquisition of iron [PMID 39251624]
   essential: yes
- fur (BSU_23520): regulation of iron homoeostasis
   product: transcriptional repressor Fur family
   reaction: binds promoter regions of genes and operons of the Fur regulon to repress or stimulate transcription of the target genes [PMID 39251624]
   effectors: DNA binding activity (repression) is triggered in the presence of Fe2+ [PMID 23057863]; in the absence of Fe2+, apo-fpa binds to fur and prevents its activity [PMID 39251624]
   localization: cytoplasm (according to Swiss-Prot)
- hmoA (BSU_07150): degradation of heme
   product: heme monooxygenase
   reaction: binds hemin in vitro with ~1:1 stoichiometry and degrades hemin in the presence of an electron donor [PMID 21873409]; heme b + 3 O2 + 3 reduced [NADPH—hemoprotein reductase] => biliverdin IXα + CO + Fe2+ + H+ + 3 H2O + 3 oxidized [NADPH—hemoprotein reductase] (according to UniProt)
   localization: cytoplasm (according to Swiss-Prot)
- hmoB (BSU_10100): degradation of heme, acquisition of iron
   product: heme monooxygenase
   reaction: binds hemin in vitro with ~1:1 stoichiometry and degrade hemin in the presence of an electron donor [PMID 21873409]; heme b + 3 O2 + 3 reduced [NADPH—hemoprotein reductase] => biliverdin IXα + CO + Fe2+ + H+ + 3 H2O + 3 oxidized [NADPH—hemoprotein reductase] (according to UniProt)
- mrgA (BSU_32990): iron storage,
   product: mini-ferritin, DNA-binding stress protein
   reaction: forms highly stable, multimeric protein-DNA complexes which protect against oxidative killing
   cofactors: contains an iron-sulfur cluster
- pchR (BSU_35080): control of pulcherriminic acid biosynthesis
   product: transcription factor (MarR family)
   reaction: binds to the promoter region of the yvmC-cypK operon to prevent its expression [PMID 40595503]
   effectors: pulcherriminic acid in complex with Fe(3+) acts as molecular inducer [PMID 40595503]
- ybbA (BSU_01600): iron acquisition from enterobactin [PMID 28283524]
   product: enterobactin esterase [PMID 28283524]
- ymfD (BSU_16825): iron acquisition
   product: bacillibactin exporter
   localization: cell membrane (according to UniProt)
- yvmA (BSU_35090): biosynthesis of the extracellular iron chelator pulcherrimin
   product: pulcherriminic acid exporter
   reaction: export of pulcherriminic acid [PMID 37468524]
   localization: cell membrane (according to UniProt)
- yvmC (BSU_35070): biosynthesis of the extracellular iron chelator pulcherrimin
   product: cyclodipeptide synthase
   reaction: synthesis of the cyclic dipeptide cyclo-L-leucyl-L-leucyl with the corresponding charged tRNAs as substrates in an ATP-dependent manner [PMID 19430487]; 2 L-leucyl-tRNALeu => cyclo(L-leucyl-L-leucyl) + 2 H+ + 2 tRNALeu (according to UniProt)
- ytoA (BSU_30520): unknown
- nhaC (BSU_09680): pH homeostasis
   product: Na /H  antiporter
   localization: cell membrane (according to UniProt)

Parent categories: Cellular processes

Sub-categories: Metal ion homeostasis (K, Na, Ca, Mg); Trace metal homeostasis (Cu, Zn, Ni, Mn, Mo); Acquisition of iron; PH homeostasis
